Organism: Rattus norvegicus
Source: iPTMnet
Note: the organism is that of the substrates

Substrates (phosphorylation sites) (3):
- Oxsr1 (oxidative stress responsive kinase 1): T185 (UniProt); PMID 16083423
- Stk39 (serine threonine kinase 39): S380 (UniProt); T240 (UniProt); PMID 16083423
- Syt2 (synaptotagmin 2): T202 (UniProt); T386 (UniProt); PMID 15350218

Enzyme: WNK1
